Compound: Pentachlorobenzene
KEGG compound C18141
Also called: 1,2,3,4,5-Pentachlorobenzene; PCB

[Properties]
- Formula: C6HCl5
- Exact mass: 247.8521
- Mol weight: 250.33

[Cross-references]
- CAS: 608-93-5
- PubChem: 96024358
- ChEBI: 47136
- PDB-CCD: 5CL[PDBj]
- J-GLOBAL: J2.078H
